# C5a-C5a:C1c+*-*+S2a:C1a+O5a-C1a+O5a
KEGG reaction class RC03587 (atom-type changes at the reaction centre, the different atoms and the matched atoms)

Substrate-product pairs
* Acetyl-CoA / (R)-Acetoin

Reactions
* (R)-Acetoin + CoA + NAD+ <=> Acetaldehyde + Acetyl-CoA + NADH + H+ (R13177)
